Compound: (+)-Piperitol
KEGG compound C21954

[Properties]
- Formula: C20H20O6
- Exact mass: 356.126
- Mol weight: 356.3692

[Reactions]
- (+)-Pinoresinol + [Reduced NADPH---hemoprotein reductase] + Oxygen <=> (+)-Piperitol + [Oxidized NADPH---hemoprotein reductase] + 2 H2O (R12153, EC 1.14.19.74)
- (+)-Piperitol + [Reduced NADPH---hemoprotein reductase] + Oxygen <=> Sesamin + [Oxidized NADPH---hemoprotein reductase] + 2 H2O (R12154, EC 1.14.19.74)

[Pathways]
- Biosynthesis of secondary metabolites (map01110)

[Cross-references]
- PubChem: 376218987
- ChEMBL: CHEMBL1688935 CHEMBL1688938
